Regulated entity: ZNF511
Type: protein
Organism: Homo sapiens
Identifier: Q8NB15
Protein name: Zinc finger protein 511

Curated causal relations that act on it:
- Ub:E2 (complex: E2 conjugating enzyme, Ubiquitin) up-regulates the activity of ZNF511 by ubiquitination.
  Evidence (PMID 34199813; Homo sapiens): The ubiquitination process is mediated sequentially by three classes of enzymes consisting of a Ub-activating enzyme E1, a Ub-conjugating enzyme E2, and a Ub ligase E3. Ub is first activated by E1 in an adenosine 5′-triphosphate (ATP)-dependent manner t